STRK1
Oryza sativa subsp. japonica, iPTMnet

Note: the organism is that of the substrates

Substrates (phosphorylation sites) (1):
- LOC4331509 (catalase isozyme C): Y210 (UniProt); PMID 29581216
